Type: protein
Organism: Homo sapiens

Curated causal relations that act on it:
Ub:E2 (complex: E2 conjugating enzyme, Ubiquitin) up-regulates the activity of [this protein] by ubiquitination.
  Evidence (PMID 34199813; Homo sapiens): The ubiquitination process is mediated sequentially by three classes of enzymes consisting of a Ub-activating enzyme E1, a Ub-conjugating enzyme E2, and a Ub ligase E3. Ub is first activated by E1 in an adenosine 5′-triphosphate (ATP)-dependent manner t

Regulated entity: MKRN4P
Identifier: Q13434
Protein name: Putative E3 ubiquitin-protein ligase makorin-4